Organism: Escherichia coli K-12

## Subunits
PTS system glucose-specific EIICB component (ptsG, UniProt P69786), 2 copies, EC 2.7.1.69. Involved in protein-N(PI)-phosphohistidine-sugar phosphotransferase activity. The phosphoenolpyruvate-dependent sugar phosphotransferase system (sugar PTS), a major carbohydrate active -transport system, catalyzes the phosphorylation of incoming sugar substrates concomitantly with their translocation across the cell membrane. This system is involved in glucose transport. This enzyme is also a chemoreceptor monitoring the environment for changes in sugar concentration.
Glucose-specific phosphotransferase enzyme IIA component (crr, UniProt P69783), EC 2.7.1.-. Involved in sugar:hydrogen symporter activity. The phosphoenolpyruvate-dependent sugar phosphotransferase system (sugar PTS), a major carbohydrate active -transport system, catalyzes the phosphorylation of incoming sugar substrates concomitantly with their translocation across the cell membrane. This system is involved in glucose transport.

## Transport
β-D-Glucose [Periplasmic Space] + HPr - phosphorylated [Cytosol] => β-D-Glucose 6-phosphate [Cytosol] + HPr [Cytosol]; enzyme in Inner Membrane
D-Glucose [Periplasmic Space] + [PTS enzyme I]-Nπ-phospho-L-histidine [Cytosol] => β-D-glucose 1-phosphate [Cytosol] + [PTS enzyme I]-L-histidine [Cytosol]; enzyme in Inner Membrane

Enzyme or complex: glucose PTS permease